Reaction: H+ + NADPH + O2 + 2-Hexaprenyl-3-methyl-6-methoxy-1,4-benzoquinone <-> H2O + NADP+ + 2-Hexaprenyl-3-methyl-5-hydroxy-6-methoxy-1,4-benzoquinone (SABIO-RK)